dazoxiben
Rattus norvegicus, Comparative Toxicogenomics Database, MeSH C029166

Effects on cell and tissue processes:
- dazoxiben inhibits the reaction [Deoxycholic Acid results in increased prostanoid biosynthetic process], in Colon, Intestinal Mucosa (PMID 6438153)
- dazoxiben inhibits the reaction [[Deoxycholic Acid results in increased prostanoid biosynthetic process] which results in increased abundance of Thromboxane B2], in Colon, Intestinal Mucosa (PMID 6438153)
- dazoxiben results in decreased prostanoid biosynthetic process, in Colon, Intestinal Mucosa (PMID 6438153)
- [dazoxiben results in decreased prostanoid biosynthetic process] which results in decreased abundance of Thromboxane B2, in Colon, Intestinal Mucosa (PMID 6438153)
